Type: protein
Organism: Homo sapiens

Targets:
1. [this protein] down-regulates the quantity of phosphatidylinositol bisphosphate (small molecule) by chemical modification. PMID 21127264
2. [this protein] down-regulates the activity of AKT1 by dephosphorylation. PMID 24070612
3. [this protein] down-regulates the activity of PTEN by dephosphorylation. PMID 26411369

Regulator: INPP4B
Identifier: O15327
Protein name: Inositol polyphosphate 4-phosphatase type II